MNXR136003: UDP-4''-ketopentose:UDP-4-amino-4-deoxy-L-arabinose aminotransferase

Reaction: 2-oxoglutarate + uridine 5''-diphospho- = UDP-beta-L-threo-pentopyranos-4-ulose + L-glutamate
Not balanced or not checked.
Compounds:
- 2-oxoglutarate (MNXM1368744; chebi:16810), C5H4O5, charge -2, SMILES O=C([O-])CCC(=O)C(=O)[O-]
- uridine 5''-diphospho- (MNXM9217; seedM:cpd15577)
- UDP-beta-L-threo-pentopyranos-4-ulose (MNXM1505; chebi:58710), C14H18N2O16P2, charge -2, SMILES O=C1C=CN([C@@H]2O[C@H](COP(=O)([O-])OP(=O)([O-])O[C@H]3OCC(=O)[C@H](O)[C@H]3O)[C@@H](O)[C@H]2O)C(=O)N1
- L-glutamate (MNXM741173; chebi:29985), C5H8NO4, charge -1, SMILES [NH3+][C@@H](CCC(=O)[O-])C(=O)[O-]

The same reaction in each source database:
- ModelSEED rxn09354 (UDP-4''-ketopentose:UDP-4-amino-4-deoxy-L-arabinose aminotransferase; UDPKAAT): L-Glutamate + UDP-4-keto-pyranose = 2-Oxoglutarate + uridine 5''-diphospho-
